Compound: Flavoxate
KEGG compound C07809

## Properties
- Formula: C24H25NO4
- Exact mass: 391.1784
- Mol weight: 391.46

## Comment
- Same as: D07961

## Cross-references
- CAS: 15301-69-6
- PubChem: 10011
- ChEBI: 5088
- PDB-CCD: HWL[PDBj]
- J-GLOBAL: J8.545F
